CSE4 (SGD:S000001532)
GO-CAM causal activity model. Organism: Saccharomyces cerevisiae S288C.

Annotated activities:
- CSE4 has centromeric DNA binding [PMID 11063678]
- CSE4 has centromeric DNA binding; part of mitotic cell cycle [PMID 23623551]
- CSE4 acts in 2-micrometer plasmid partitioning [PMID 16966420]
- CSE4 acts in mitotic sister chromatid segregation [PMID 7698647]
- CSE4 acts in protein localization to CENP-A containing chromatin (happens during mitotic M phase; happens during mitotic G2 phase; input SGO1) [PMID 28980861]
- CSE4 acts in kinetochore assembly [PMID 16207811]
- CSE4 has sequence-specific DNA binding [PMID 16966420]
Other statements:
- CSE4 (active in kinetochore) [PMID 37436802]
- CSE4 (located in 2-micrometer circle DNA) [PMID 16966420]
- CSE4 (located in condensed chromosome, centromeric region) [PMID 16207811]
- CSE4 (located in condensed chromosome, centromeric region) [PMID 23623551]
- CSE4 (part of CENP-A containing nucleosome) [PMID 19782029]